YMR295C (SGD:S000004910)
GO-CAM causal activity model. Organism: Saccharomyces cerevisiae S288C.

Annotated activities:
- GSR1 has enzyme activator activity; input FKS1 [PMID 41354657]
- GSR1 acts causally upstream of or within regulation of cell wall (1->3)-beta-D-glucan biosynthetic process [PMID 38452761]
Other statements:
- GSR1 (located in cell periphery (existence overlaps mitotic G1 phase)) [PMID 38452761]
- GSR1 (located in cell periphery (part of cellular bud; existence overlaps mitotic metaphase)) [PMID 38452761]
- GSR1 (located in cellular bud (existence overlaps mitotic G2 phase)) [PMID 38452761]
- GSR1 (located in cellular bud (existence overlaps mitotic S phase)) [PMID 38452761]
- GSR1 (located in cellular bud neck (existence overlaps mitotic telophase)) [PMID 38452761]
- GSR1 (located in cellular bud tip (existence overlaps mitotic G1 phase)) [PMID 38452761]
- GSR1 (located in cellular bud) [PMID 14562095]
- GSR1 (located in mating projection tip) [PMID 19053807]
- GSR1 (part of 1,3-beta-D-glucan synthase complex) [PMID 42020744]